References for The Short Chain Fatty Acid Uptake (AtoE) Family (TC 2.A.73)
============================================================

Daley, D.O., M. Rapp, E. Granseth, K. Melen, D. Drew, and G. von Heijne. (2005). Global topology analysis of the Escherichia coli inner membrane proteome. Science 308: 1321-1323.
Salanitro, J.P. and W.S. Wegener. (1971). Growth of Escherichia coli on short-chain fatty acids: nature of the uptake system. J. Bacteriol. 108: 893-901.